The role of LRRK2 on PKA-NFκB pathway in microglia cells: implications for Parkinson’s disease.
The role of LRRK2 on PKA-NFκB pathway in microglia cells: implications for Parkinson’s disease. Isabella Russo. Neural Regen Res. 2019 Oct;14(10):1713-1714. PMC6585552, F1

LRRK2 kinase activity regulates PKA-NFκB p50 inhibitory pathway.Microglial cells with LRRK2-G2019S exhibit increased LRRK2-RIIβ interaction and RIIβ phosphorylation state and a reduction of PKA-mediated NFκB p50 phosphorylation level, indicative of an inhibition state of PKA. Whereas, microglia cells with LRRK2 pharmacological inhibition (GSK) exhibit reduced LRRK2-RIIβ interaction and RIIβ phosphorylation state, increased cAMP and PKA-mediated NFκB p50 phosphorylation levels, all indicative of an activation state of PKA. LRRK2: Leucine-rich repeat kinase; PKA: protein kinase A; NFκB: nuclear factor kappa B.

Possible Homo sapiens genes, matched automatically to the figure's text: PDE4A, PDE4B, PDE4D, PRKACA, PRKACB, LRRK2, PRKAR2A, PRKACG, PRKAR1A, PDE4C, PRKAR1B, PRKAR2B
